Organism: Escherichia coli str. K-12 substr. MG1655
Source: Abasy Atlas
Method: natural decomposition of the regulatory network into locally independent modules

Genes:
- appY: AppY DNA-binding transcriptional activator
- aspA: AspA
- citC: citrate lyase synthetase
- citD: citrate lyase, acyl carrier γ subunit
- citE: citrate lyase, citryl-ACP lyase β subunit
- citF: citrate lyase, citrate-ACP transferase α subunit
- citG: triphosphoribosyl-dephospho-CoA synthase
- citX: apo-citrate lyase phosphoribosyl-dephospho-CoA transferase
- dctA: C4 dicarboxylate / orotate:H+ symporter
- dcuA: dicarboxylate transporter DcuA
- dcuB: dicarboxylate transporter DcuB
- dcuR: DcuR transcriptional activator
- dpiA: DpiA
- dpiB: DpiB sensory histidine kinase
- frdA: fumarate reductase flavoprotein
- frdB: fumarate reductase iron-sulfur protein
- frdC: fumarate reductase membrane protein
- frdD: fumarate reductase membrane protein
- fumB: fumarase B monomer
- pck: phosphoenolpyruvate carboxykinase (ATP)

Regulatory module: Module M56.3: acetyl-CoA metabolic process
Enriched processes: acetyl-CoA metabolic process (GO:0006084, q = 1.1e-03); tricarboxylic acid cycle (GO:0006099, q = 1.2e-02); fermentation (GO:0006113, q = 1.2e-06); anaerobic respiration (GO:0009061, q = 2.0e-03); response to external stimulus (GO:0009605, q = 1.1e-03); C4-dicarboxylate transport (GO:0015740, q = 2.9e-03); bacterial-type flagellum assembly (GO:0044780, q = 2.9e-03); prosthetic group biosynthetic process (GO:0051191, q = 1.1e-03); bacterial-type flagellum-dependent cell motility (GO:0071973, q = 1.9e-02)
